1-Methyl-3-isobutylxanthine (part 33 of 34)
Homo sapiens, Comparative Toxicogenomics Database, MeSH D015056

- [Colforsin co-treated with 1-Methyl-3-isobutylxanthine] results in decreased cell population proliferation, in Synovial Membrane, Cells, Cultured (PMID 20131233)
- [pyrachlostrobin co-treated with INS protein co-treated with 1-Methyl-3-isobutylxanthine co-treated with Glucose] results in increased cell population proliferation, in 3T3-L1 Cells (PMID 29127035)
- [Rosiglitazone co-treated with INS protein co-treated with 1-Methyl-3-isobutylxanthine co-treated with Glucose] results in increased cell population proliferation, in 3T3-L1 Cells (PMID 29127035)
- [acetyl methyl tetramethyl tetralin co-treated with Biotin co-treated with Pantothenic Acid co-treated with Dexamethasone co-treated with INS1 protein co-treated with 1-Methyl-3-isobutylxanthine co-treated with Thyroxine co-treated with TF protein] affects cellular lipid metabolic process, in Adipocytes, Cells, Cultured (PMID 34323617)
- [[acetyl methyl tetramethyl tetralin co-treated with Biotin co-treated with Pantothenic Acid co-treated with Dexamethasone co-treated with INS1 protein co-treated with 1-Methyl-3-isobutylxanthine co-treated with Thyroxine co-treated with TF protein] affects cellular lipid metabolic process] which results in increased abundance of Lipids, in Adipocytes, Cells, Cultured (PMID 34323617)
- [quinoxyfen co-treated with Biotin co-treated with Pantothenic Acid co-treated with Dexamethasone co-treated with INS1 protein co-treated with 1-Methyl-3-isobutylxanthine co-treated with Thyroxine co-treated with TF protein] affects cellular lipid metabolic process, in Adipocytes, Cells, Cultured (PMID 34323617)
- [[quinoxyfen co-treated with Biotin co-treated with Pantothenic Acid co-treated with Dexamethasone co-treated with INS1 protein co-treated with 1-Methyl-3-isobutylxanthine co-treated with Thyroxine co-treated with TF protein] affects cellular lipid metabolic process] which results in increased abundance of Lipids, in Adipocytes, Cells, Cultured (PMID 34323617)
- [Rosiglitazone co-treated with Biotin co-treated with Pantothenic Acid co-treated with Dexamethasone co-treated with INS1 protein co-treated with 1-Methyl-3-isobutylxanthine co-treated with Thyroxine co-treated with TF protein] affects cellular lipid metabolic process, in Adipocytes, Cells, Cultured (PMID 34323617)
- [[Rosiglitazone co-treated with Biotin co-treated with Pantothenic Acid co-treated with Dexamethasone co-treated with INS1 protein co-treated with 1-Methyl-3-isobutylxanthine co-treated with Thyroxine co-treated with TF protein] affects cellular lipid metabolic process] which results in increased abundance of Lipids, in Adipocytes, Cells, Cultured (PMID 34323617)
- bisphenol AF inhibits the reaction [[INS protein co-treated with 1-Methyl-3-isobutylxanthine co-treated with Dexamethasone co-treated with Rosiglitazone] results in increased cellular respiration], in Cells, Cultured (PMID 31596606)
- [INS protein co-treated with 1-Methyl-3-isobutylxanthine co-treated with Dexamethasone co-treated with Rosiglitazone] results in increased cellular respiration, in Cells, Cultured (PMID 31596606)
- 1-Methyl-3-isobutylxanthine results in increased cGMP biosynthetic process, in Retinal Pigment Epithelium, Cell Line (PMID 16943225)
- FASN protein inhibits the reaction [[INS protein co-treated with 1-Methyl-3-isobutylxanthine co-treated with Dexamethasone] affects energy derivation by oxidation of organic compounds], in Myocytes, Cardiac, Cells, Cultured (PMID 26670611)
- PEBP1 protein inhibits the reaction [[INS protein co-treated with 1-Methyl-3-isobutylxanthine co-treated with Dexamethasone] affects energy derivation by oxidation of organic compounds], in Myocytes, Cardiac, Cells, Cultured (PMID 26670611)
- PPARG protein inhibits the reaction [[INS protein co-treated with 1-Methyl-3-isobutylxanthine co-treated with Dexamethasone] affects energy derivation by oxidation of organic compounds], in Myocytes, Cardiac, Cells, Cultured (PMID 26670611)
- Protein Kinase Inhibitors inhibits the reaction [FASN protein inhibits the reaction [[INS protein co-treated with 1-Methyl-3-isobutylxanthine co-treated with Dexamethasone] affects energy derivation by oxidation of organic compounds]], in Myocytes, Cardiac, Cells, Cultured (PMID 26670611)
- Protein Kinase Inhibitors inhibits the reaction [PPARG protein inhibits the reaction [[INS protein co-treated with 1-Methyl-3-isobutylxanthine co-treated with Dexamethasone] affects energy derivation by oxidation of organic compounds]], in Myocytes, Cardiac, Cells, Cultured (PMID 26670611)
- [1-Methyl-3-isobutylxanthine co-treated with Dexamethasone co-treated with Indomethacin co-treated with INS protein] results in increased fat cell differentiation, in Endometrium, Mesenchymal Stem Cells, Cells, Cultured (PMID 28298639)
- [[1-Methyl-3-isobutylxanthine co-treated with Dexamethasone co-treated with Indomethacin co-treated with INS protein] results in increased fat cell differentiation] which results in increased expression of FABP4 mRNA, in Endometrium, Mesenchymal Stem Cells, Cells, Cultured (PMID 28298639)
- [[1-Methyl-3-isobutylxanthine co-treated with Dexamethasone co-treated with Indomethacin co-treated with INS protein] results in increased fat cell differentiation] which results in increased expression of PPARG mRNA, in Endometrium, Mesenchymal Stem Cells, Cells, Cultured (PMID 28298639)
- [[1-Methyl-3-isobutylxanthine co-treated with Dexamethasone co-treated with Indomethacin co-treated with INS protein] results in increased fat cell differentiation] which results in increased lipid droplet formation, in Endometrium, Mesenchymal Stem Cells, Cells, Cultured (PMID 28298639)
- [1-Methyl-3-isobutylxanthine co-treated with Dexamethasone co-treated with INS protein] results in increased fat cell differentiation, in 3T3-L1 Cells (PMID 28528971, 30408883)
- [1-Methyl-3-isobutylxanthine co-treated with Dexamethasone co-treated with INS protein] results in increased fat cell differentiation, in Adipose Tissue, Mesenchymal Stem Cells, Cells, Cultured (PMID 33836827)
- [1-Methyl-3-isobutylxanthine co-treated with INS protein co-treated with bis(2-ethylhexyl) 2,3,4,5-tetrabromophthalate] results in increased fat cell differentiation, in 3T3-L1 Cells (PMID 28437481)
- [[1-Methyl-3-isobutylxanthine co-treated with INS protein co-treated with bis(2-ethylhexyl) 2,3,4,5-tetrabromophthalate] results in increased fat cell differentiation] which results in increased lipid droplet formation, in 3T3-L1 Cells (PMID 28437481)
- [1-Methyl-3-isobutylxanthine co-treated with INS protein co-treated with Dexamethasone] results in increased fat cell differentiation, in 3T3-L1 Cells (PMID 28437481)
- [[1-Methyl-3-isobutylxanthine co-treated with INS protein co-treated with Dexamethasone] results in increased fat cell differentiation] which results in increased lipid droplet formation, in 3T3-L1 Cells (PMID 28437481)
- [1-Methyl-3-isobutylxanthine co-treated with INS protein co-treated with Firemaster 550] results in increased fat cell differentiation, in 3T3-L1 Cells (PMID 28437481)
- [[1-Methyl-3-isobutylxanthine co-treated with INS protein co-treated with Firemaster 550] results in increased fat cell differentiation] which results in increased lipid droplet formation, in 3T3-L1 Cells (PMID 28437481)
- [1-Methyl-3-isobutylxanthine co-treated with INS protein co-treated with triphenyl phosphate analog] results in increased fat cell differentiation, in 3T3-L1 Cells (PMID 28437481)
- [[1-Methyl-3-isobutylxanthine co-treated with INS protein co-treated with triphenyl phosphate analog] results in increased fat cell differentiation] which results in increased lipid droplet formation, in 3T3-L1 Cells (PMID 28437481)
- [1-Methyl-3-isobutylxanthine co-treated with INS protein co-treated with triphenyl phosphate] results in increased fat cell differentiation, in 3T3-L1 Cells (PMID 28437481)
- [[1-Methyl-3-isobutylxanthine co-treated with INS protein co-treated with triphenyl phosphate] results in increased fat cell differentiation] which results in increased lipid droplet formation, in 3T3-L1 Cells (PMID 28437481)
- [1-Methyl-3-isobutylxanthine co-treated with INS protein co-treated with Troglitazone] results in increased fat cell differentiation, in 3T3-L1 Cells (PMID 28437481)
- [[1-Methyl-3-isobutylxanthine co-treated with INS protein co-treated with Troglitazone] results in increased fat cell differentiation] which results in increased lipid droplet formation, in 3T3-L1 Cells (PMID 28437481)
- 2-chloro-5-nitrobenzanilide inhibits the reaction [[1-Methyl-3-isobutylxanthine co-treated with Dexamethasone co-treated with INS protein] results in increased fat cell differentiation], in 3T3-L1 Cells (PMID 28528971)
- 4'-methoxychalcone analog inhibits the reaction [2-chloro-5-nitrobenzanilide inhibits the reaction [[1-Methyl-3-isobutylxanthine co-treated with Dexamethasone co-treated with INS protein] results in increased fat cell differentiation]], in 3T3-L1 Cells (PMID 28528971)
- 4'-methoxychalcone analog inhibits the reaction [TNF protein inhibits the reaction [[1-Methyl-3-isobutylxanthine co-treated with Dexamethasone co-treated with INS protein] results in increased fat cell differentiation]], in 3T3-L1 Cells (PMID 28528971)
- 4'-methoxychalcone analog promotes the reaction [[1-Methyl-3-isobutylxanthine co-treated with Dexamethasone co-treated with INS protein] results in increased fat cell differentiation], in 3T3-L1 Cells (PMID 28528971)
- [Biotin co-treated with Pantothenic Acid co-treated with Dexamethasone co-treated with INS1 protein co-treated with 1-Methyl-3-isobutylxanthine co-treated with Thyroxine co-treated with TF protein] results in increased fat cell differentiation, in Adipocytes, Cells, Cultured (PMID 34323617)
- bisphenol A promotes the reaction [[1-Methyl-3-isobutylxanthine co-treated with Dexamethasone co-treated with INS protein] results in increased fat cell differentiation], in 3T3-L1 Cells (PMID 30408883)
- [Dexamethasone co-treated with 1-Methyl-3-isobutylxanthine co-treated with Indomethacin] results in increased fat cell differentiation, in Bone Marrow, Mesenchymal Stem Cells, Cells, Cultured (PMID 30738844)
- [Dexamethasone co-treated with 1-Methyl-3-isobutylxanthine co-treated with INS protein] results in increased fat cell differentiation, in Adipose Tissue, Stem Cells, Cells, Cultured (PMID 33865937, 35736896)
- [Dexamethasone co-treated with 1-Methyl-3-isobutylxanthine co-treated with INS protein] results in increased fat cell differentiation, in Bone Marrow, Mesenchymal Stem Cells, Cells, Cultured (PMID 34864131)
- [Dexamethasone co-treated with 1-Methyl-3-isobutylxanthine co-treated with INS protein] results in increased fat cell differentiation, in Mesenchymal Stem Cells, Cells, Cultured (PMID 38048832)
- [Glucose co-treated with Dexamethasone co-treated with 1-Methyl-3-isobutylxanthine co-treated with INS1 protein] results in increased fat cell differentiation, in Bone Marrow, Mesenchymal Stem Cells, Cells, Cultured (PMID 32407875)
- [[Glucose co-treated with Dexamethasone co-treated with 1-Methyl-3-isobutylxanthine co-treated with INS1 protein] results in increased fat cell differentiation] which results in increased lipid droplet formation, in Bone Marrow, Mesenchymal Stem Cells, Cells, Cultured (PMID 32407875)
- [INS protein co-treated with 1-Methyl-3-isobutylxanthine co-treated with Dexamethasone co-treated with Rosiglitazone] results in increased fat cell differentiation, in Cells, Cultured (PMID 31596606)
- [INS protein co-treated with 1-Methyl-3-isobutylxanthine co-treated with Glucose] results in increased fat cell differentiation, in 3T3-L1 Cells (PMID 29127035)
- [INS protein co-treated with Dexamethasone co-treated with 1-Methyl-3-isobutylxanthine co-treated with Indomethacin] results in increased fat cell differentiation, in Subcutaneous Fat, Cells, Cultured (PMID 28628672)
- [Rosiglitazone co-treated with 1-Methyl-3-isobutylxanthine co-treated with Dexamethasone co-treated with Hydrocortisone co-treated with Triiodothyronine co-treated with TF protein co-treated with INS protein] results in increased fat cell differentiation, in Adipose Tissue (PMID 26504594)
- [Rosiglitazone co-treated with TF protein co-treated with INS protein co-treated with Dexamethasone co-treated with 1-Methyl-3-isobutylxanthine co-treated with Hydrocortisone co-treated with Triiodothyronine] results in increased fat cell differentiation, in Mesenchymal Stem Cells (PMID 33476690)
- Rosiglitazone inhibits the reaction [2-chloro-5-nitrobenzanilide inhibits the reaction [[1-Methyl-3-isobutylxanthine co-treated with Dexamethasone co-treated with INS protein] results in increased fat cell differentiation]], in 3T3-L1 Cells (PMID 28528971)
- FASN protein inhibits the reaction [[INS protein co-treated with 1-Methyl-3-isobutylxanthine co-treated with Dexamethasone] results in increased fatty acid beta-oxidation], in Myocytes, Cardiac, Cells, Cultured (PMID 26670611)
- PEBP1 protein inhibits the reaction [[INS protein co-treated with 1-Methyl-3-isobutylxanthine co-treated with Dexamethasone] results in increased fatty acid beta-oxidation], in Myocytes, Cardiac, Cells, Cultured (PMID 26670611)
- PPARG protein inhibits the reaction [[INS protein co-treated with 1-Methyl-3-isobutylxanthine co-treated with Dexamethasone] results in increased fatty acid beta-oxidation], in Myocytes, Cardiac, Cells, Cultured (PMID 26670611)
- Protein Kinase Inhibitors inhibits the reaction [FASN protein inhibits the reaction [[INS protein co-treated with 1-Methyl-3-isobutylxanthine co-treated with Dexamethasone] results in increased fatty acid beta-oxidation]], in Myocytes, Cardiac, Cells, Cultured (PMID 26670611)
- Protein Kinase Inhibitors inhibits the reaction [PPARG protein inhibits the reaction [[INS protein co-treated with 1-Methyl-3-isobutylxanthine co-treated with Dexamethasone] results in increased fatty acid beta-oxidation]], in Myocytes, Cardiac, Cells, Cultured (PMID 26670611)
- [acetyl methyl tetramethyl tetralin co-treated with Biotin co-treated with Pantothenic Acid co-treated with Dexamethasone co-treated with INS1 protein co-treated with 1-Methyl-3-isobutylxanthine co-treated with Thyroxine co-treated with TF protein] affects fatty acid transport, in Adipocytes, Cells, Cultured (PMID 34323617)
- [[acetyl methyl tetramethyl tetralin co-treated with Biotin co-treated with Pantothenic Acid co-treated with Dexamethasone co-treated with INS1 protein co-treated with 1-Methyl-3-isobutylxanthine co-treated with Thyroxine co-treated with TF protein] affects fatty acid transport] which results in decreased import of Fatty Acids, in Adipocytes, Cells, Cultured (PMID 34323617)
- [quinoxyfen co-treated with Biotin co-treated with Pantothenic Acid co-treated with Dexamethasone co-treated with INS1 protein co-treated with 1-Methyl-3-isobutylxanthine co-treated with Thyroxine co-treated with TF protein] affects fatty acid transport, in Adipocytes, Cells, Cultured (PMID 34323617)
- [[quinoxyfen co-treated with Biotin co-treated with Pantothenic Acid co-treated with Dexamethasone co-treated with INS1 protein co-treated with 1-Methyl-3-isobutylxanthine co-treated with Thyroxine co-treated with TF protein] affects fatty acid transport] which results in decreased import of Fatty Acids, in Adipocytes, Cells, Cultured (PMID 34323617)
- [Rosiglitazone co-treated with Biotin co-treated with Pantothenic Acid co-treated with Dexamethasone co-treated with INS1 protein co-treated with 1-Methyl-3-isobutylxanthine co-treated with Thyroxine co-treated with TF protein] affects fatty acid transport, in Adipocytes, Cells, Cultured (PMID 34323617)
- [[Rosiglitazone co-treated with Biotin co-treated with Pantothenic Acid co-treated with Dexamethasone co-treated with INS1 protein co-treated with 1-Methyl-3-isobutylxanthine co-treated with Thyroxine co-treated with TF protein] affects fatty acid transport] which results in increased import of Fatty Acids, in Adipocytes, Cells, Cultured (PMID 34323617)
- 1-Methyl-3-isobutylxanthine affects folic acid transport, in Retina, Cell Line, Tumor (PMID 18207340)
- [1-Methyl-3-isobutylxanthine affects folic acid transport] which results in decreased uptake of Folic Acid, in Retina, Cell Line, Tumor (PMID 18207340)
- [Rosiglitazone co-treated with TF protein co-treated with INS protein co-treated with Dexamethasone co-treated with 1-Methyl-3-isobutylxanthine co-treated with Hydrocortisone co-treated with Triiodothyronine] affects glycerol metabolic process, in Mesenchymal Stem Cells (PMID 33476690)
- [[Rosiglitazone co-treated with TF protein co-treated with INS protein co-treated with Dexamethasone co-treated with 1-Methyl-3-isobutylxanthine co-treated with Hydrocortisone co-treated with Triiodothyronine] affects glycerol metabolic process] which results in decreased abundance of Glycerol, in Mesenchymal Stem Cells (PMID 33476690)
- Rosmarinic Acid inhibits the reaction [[[Rosiglitazone co-treated with TF protein co-treated with INS protein co-treated with Dexamethasone co-treated with 1-Methyl-3-isobutylxanthine co-treated with Hydrocortisone co-treated with Triiodothyronine] affects glycerol metabolic process] which results in decreased abundance of Glycerol], in Mesenchymal Stem Cells (PMID 33476690)
- FASN protein inhibits the reaction [[INS protein co-treated with 1-Methyl-3-isobutylxanthine co-treated with Dexamethasone] results in decreased glycolytic process], in Myocytes, Cardiac, Cells, Cultured (PMID 26670611)
- PEBP1 protein inhibits the reaction [[INS protein co-treated with 1-Methyl-3-isobutylxanthine co-treated with Dexamethasone] results in decreased glycolytic process], in Myocytes, Cardiac, Cells, Cultured (PMID 26670611)
- PPARG protein inhibits the reaction [[INS protein co-treated with 1-Methyl-3-isobutylxanthine co-treated with Dexamethasone] results in decreased glycolytic process], in Myocytes, Cardiac, Cells, Cultured (PMID 26670611)
- Protein Kinase Inhibitors inhibits the reaction [FASN protein inhibits the reaction [[INS protein co-treated with 1-Methyl-3-isobutylxanthine co-treated with Dexamethasone] results in decreased glycolytic process]], in Myocytes, Cardiac, Cells, Cultured (PMID 26670611)
- Protein Kinase Inhibitors inhibits the reaction [PPARG protein inhibits the reaction [[INS protein co-treated with 1-Methyl-3-isobutylxanthine co-treated with Dexamethasone] results in decreased glycolytic process]], in Myocytes, Cardiac, Cells, Cultured (PMID 26670611)
- [sodium arsenite affects heterocycle metabolic process] which results in increased abundance of 1-Methyl-3-isobutylxanthine, in Hep G2 Cells (PMID 38734222)
- 1-Methyl-3-isobutylxanthine results in decreased histamine secretion mediated by immunoglobulin, in Uterus, Mast Cells, Cells, Cultured (PMID 1715365)
- 1-Methyl-3-isobutylxanthine affects the reaction [Alprostadil inhibits the reaction [N-Formylmethionine Leucyl-Phenylalanine results in increased leukocyte chemotaxis]], in Neutrophils (PMID 1701793)
- 1-Methyl-3-isobutylxanthine affects the reaction [Colforsin inhibits the reaction [N-Formylmethionine Leucyl-Phenylalanine results in increased leukocyte chemotaxis]], in Neutrophils (PMID 1701793)
- 1-Methyl-3-isobutylxanthine affects the reaction [Isoproterenol inhibits the reaction [N-Formylmethionine Leucyl-Phenylalanine results in increased leukocyte chemotaxis]], in Neutrophils (PMID 1701793)
- 1-Methyl-3-isobutylxanthine promotes the reaction [Alprostadil inhibits the reaction [Leukotriene B4 results in increased leukocyte chemotaxis]], in Neutrophils (PMID 1701793)
- 1-Methyl-3-isobutylxanthine promotes the reaction [Isoproterenol inhibits the reaction [Leukotriene B4 results in increased leukocyte chemotaxis]], in Neutrophils (PMID 1701793)
- [1-Methyl-3-isobutylxanthine co-treated with Dexamethasone co-treated with INS protein] results in increased lipid biosynthetic process, in 3T3-L1 Cells (PMID 30408883)
- bisphenol AF metabolite promotes the reaction [[1-Methyl-3-isobutylxanthine co-treated with Dexamethasone co-treated with INS protein] results in increased lipid biosynthetic process], in 3T3-L1 Cells (PMID 30408883)
- [bisphenol AF metabolite promotes the reaction [[1-Methyl-3-isobutylxanthine co-treated with Dexamethasone co-treated with INS protein] results in increased lipid biosynthetic process]] which results in increased expression of ADIPOQ mRNA, in 3T3-L1 Cells (PMID 30408883)
- [bisphenol AF metabolite promotes the reaction [[1-Methyl-3-isobutylxanthine co-treated with Dexamethasone co-treated with INS protein] results in increased lipid biosynthetic process]] which results in increased expression of FABP4 mRNA, in 3T3-L1 Cells (PMID 30408883)
- bisphenol AF promotes the reaction [[1-Methyl-3-isobutylxanthine co-treated with Dexamethasone co-treated with INS protein] results in increased lipid biosynthetic process], in 3T3-L1 Cells (PMID 30408883)
- [bisphenol AF promotes the reaction [[1-Methyl-3-isobutylxanthine co-treated with Dexamethasone co-treated with INS protein] results in increased lipid biosynthetic process]] which results in increased expression of CEBPA mRNA, in 3T3-L1 Cells (PMID 30408883)
- bisphenol A promotes the reaction [[1-Methyl-3-isobutylxanthine co-treated with Dexamethasone co-treated with INS protein] results in increased lipid biosynthetic process], in 3T3-L1 Cells (PMID 30408883)
- [bisphenol A promotes the reaction [[1-Methyl-3-isobutylxanthine co-treated with Dexamethasone co-treated with INS protein] results in increased lipid biosynthetic process]] which results in increased expression of ADIPOQ mRNA, in 3T3-L1 Cells (PMID 30408883)
- [bisphenol A promotes the reaction [[1-Methyl-3-isobutylxanthine co-treated with Dexamethasone co-treated with INS protein] results in increased lipid biosynthetic process]] which results in increased expression of CEBPA mRNA, in 3T3-L1 Cells (PMID 30408883)
- [bisphenol A promotes the reaction [[1-Methyl-3-isobutylxanthine co-treated with Dexamethasone co-treated with INS protein] results in increased lipid biosynthetic process]] which results in increased expression of FABP4 mRNA, in 3T3-L1 Cells (PMID 30408883)
- [1-Methyl-3-isobutylxanthine co-treated with Dexamethasone co-treated with Indomethacin co-treated with INS protein] results in increased lipid droplet formation, in Endometrium, Mesenchymal Stem Cells, Cells, Cultured (PMID 28298639)
- [1-Methyl-3-isobutylxanthine co-treated with Dexamethasone co-treated with INS protein] results in increased lipid droplet formation, in Adipose Tissue, Mesenchymal Stem Cells, Cells, Cultured (PMID 33836827)
- [1-Methyl-3-isobutylxanthine co-treated with INS protein co-treated with bis(2-ethylhexyl) 2,3,4,5-tetrabromophthalate] results in increased lipid droplet formation, in 3T3-L1 Cells (PMID 28437481)
- [1-Methyl-3-isobutylxanthine co-treated with INS protein co-treated with Dexamethasone] results in increased lipid droplet formation, in 3T3-L1 Cells (PMID 28437481)
- [1-Methyl-3-isobutylxanthine co-treated with INS protein co-treated with Firemaster 550] results in increased lipid droplet formation, in 3T3-L1 Cells (PMID 28437481)
- [1-Methyl-3-isobutylxanthine co-treated with INS protein co-treated with triphenyl phosphate analog] results in increased lipid droplet formation, in 3T3-L1 Cells (PMID 28437481)
- [1-Methyl-3-isobutylxanthine co-treated with INS protein co-treated with triphenyl phosphate] results in increased lipid droplet formation, in 3T3-L1 Cells (PMID 28437481)
- [1-Methyl-3-isobutylxanthine co-treated with INS protein co-treated with Troglitazone] results in increased lipid droplet formation, in 3T3-L1 Cells (PMID 28437481)
- 2-chloro-5-nitrobenzanilide inhibits the reaction [[1-Methyl-3-isobutylxanthine co-treated with INS protein co-treated with Troglitazone] results in increased lipid droplet formation], in 3T3-L1 Cells (PMID 28437481)
- 2-chloro-5-nitrobenzanilide promotes the reaction [[1-Methyl-3-isobutylxanthine co-treated with INS protein co-treated with triphenyl phosphate analog] results in increased lipid droplet formation], in 3T3-L1 Cells (PMID 28437481)
- 2-chloro-5-nitrobenzanilide promotes the reaction [[1-Methyl-3-isobutylxanthine co-treated with INS protein co-treated with triphenyl phosphate] results in increased lipid droplet formation], in 3T3-L1 Cells (PMID 28437481)
- avobenzone promotes the reaction [[Dexamethasone co-treated with 1-Methyl-3-isobutylxanthine co-treated with INS protein] results in increased lipid droplet formation], in Bone Marrow, Mesenchymal Stem Cells, Cells, Cultured (PMID 31016361)
- avobenzone promotes the reaction [[Glucose co-treated with Dexamethasone co-treated with 1-Methyl-3-isobutylxanthine co-treated with INS1 protein] results in increased lipid droplet formation], in Bone Marrow, Mesenchymal Stem Cells, Cells, Cultured (PMID 32407875)
- bisphenol A promotes the reaction [[Dexamethasone co-treated with 1-Methyl-3-isobutylxanthine co-treated with INS protein] results in increased lipid droplet formation], in Bone Marrow, Mesenchymal Stem Cells, Cells, Cultured (PMID 31016361)
- bisphenol F promotes the reaction [[Dexamethasone co-treated with 1-Methyl-3-isobutylxanthine co-treated with INS protein] results in increased lipid droplet formation], in Adipose Tissue, Stem Cells, Cells, Cultured, Intracellular Space (PMID 33865937)
- bisphenol S promotes the reaction [[Dexamethasone co-treated with 1-Methyl-3-isobutylxanthine co-treated with INS protein] results in increased lipid droplet formation], in Adipose Tissue, Stem Cells, Cells, Cultured, Intracellular Space (PMID 33865937)
- butylbenzyl phthalate promotes the reaction [[Dexamethasone co-treated with 1-Methyl-3-isobutylxanthine co-treated with INS protein] results in increased lipid droplet formation], in Bone Marrow, Mesenchymal Stem Cells, Cells, Cultured (PMID 31016361, 34864131)
- butylbenzyl phthalate promotes the reaction [[Glucose co-treated with Dexamethasone co-treated with 1-Methyl-3-isobutylxanthine co-treated with INS1 protein] results in increased lipid droplet formation], in Bone Marrow, Mesenchymal Stem Cells, Cells, Cultured (PMID 32407875)
- butylparaben promotes the reaction [[Dexamethasone co-treated with 1-Methyl-3-isobutylxanthine co-treated with INS protein] results in increased lipid droplet formation], in Bone Marrow, Mesenchymal Stem Cells, Cells, Cultured (PMID 31016361)
- [Dexamethasone co-treated with 1-Methyl-3-isobutylxanthine co-treated with Indomethacin] results in increased lipid droplet formation, in Bone Marrow, Mesenchymal Stem Cells, Cells, Cultured (PMID 30738844)
- [Dexamethasone co-treated with 1-Methyl-3-isobutylxanthine co-treated with INS protein] results in increased lipid droplet formation, in Bone Marrow, Mesenchymal Stem Cells, Cells, Cultured (PMID 31016361, 34864131)
- [Dexamethasone co-treated with 1-Methyl-3-isobutylxanthine co-treated with INS protein] results in increased lipid droplet formation, in Adipose Tissue, Stem Cells, Cells, Cultured, Intracellular Space (PMID 33865937)
- Diethylhexyl Phthalate promotes the reaction [[Dexamethasone co-treated with 1-Methyl-3-isobutylxanthine co-treated with INS protein] results in increased lipid droplet formation], in Bone Marrow, Mesenchymal Stem Cells, Cells, Cultured (PMID 34864131)
- dioxybenzone promotes the reaction [[Glucose co-treated with Dexamethasone co-treated with 1-Methyl-3-isobutylxanthine co-treated with INS1 protein] results in increased lipid droplet formation], in Bone Marrow, Mesenchymal Stem Cells, Cells, Cultured (PMID 32407875)
- Fulvestrant inhibits the reaction [bisphenol F promotes the reaction [[Dexamethasone co-treated with 1-Methyl-3-isobutylxanthine co-treated with INS protein] results in increased lipid droplet formation]], in Adipose Tissue, Stem Cells, Cells, Cultured, Intracellular Space (PMID 33865937)
- [Glucose co-treated with Dexamethasone co-treated with 1-Methyl-3-isobutylxanthine co-treated with INS1 protein] results in increased lipid droplet formation, in Bone Marrow, Mesenchymal Stem Cells, Cells, Cultured (PMID 32407875)
- [INS protein co-treated with Dexamethasone co-treated with 1-Methyl-3-isobutylxanthine co-treated with Indomethacin] results in increased lipid droplet formation, in Subcutaneous Fat, Cells, Cultured (PMID 28628672)
- octocrylene promotes the reaction [[Dexamethasone co-treated with 1-Methyl-3-isobutylxanthine co-treated with INS protein] results in increased lipid droplet formation], in Bone Marrow, Mesenchymal Stem Cells, Cells, Cultured (PMID 34864131)
- oxybenzone promotes the reaction [[Dexamethasone co-treated with 1-Methyl-3-isobutylxanthine co-treated with INS protein] results in increased lipid droplet formation], in Bone Marrow, Mesenchymal Stem Cells, Cells, Cultured (PMID 34864131)
- oxybenzone promotes the reaction [[Glucose co-treated with Dexamethasone co-treated with 1-Methyl-3-isobutylxanthine co-treated with INS1 protein] results in increased lipid droplet formation], in Bone Marrow, Mesenchymal Stem Cells, Cells, Cultured (PMID 32407875)
- perfluorooctane sulfonic acid promotes the reaction [[Dexamethasone co-treated with 1-Methyl-3-isobutylxanthine co-treated with Indomethacin] results in increased lipid droplet formation], in Bone Marrow, Mesenchymal Stem Cells, Cells, Cultured (PMID 30738844)
- Pioglitazone promotes the reaction [[Dexamethasone co-treated with 1-Methyl-3-isobutylxanthine co-treated with INS protein] results in increased lipid droplet formation], in Bone Marrow, Mesenchymal Stem Cells, Cells, Cultured (PMID 31016361, 34864131)
- Pioglitazone promotes the reaction [[Glucose co-treated with Dexamethasone co-treated with 1-Methyl-3-isobutylxanthine co-treated with INS1 protein] results in increased lipid droplet formation], in Bone Marrow, Mesenchymal Stem Cells, Cells, Cultured (PMID 32407875)
